NCAPH (non-SMC condensin I complex, subunit H)
Signalling relations curated in SPIKE. Organism: Homo sapiens.

- Member of: Condensin (complex); Condensin II (complex); Condensin I  (complex)
- Interacts with: SMC4 (IP) [PMID 17268547]; NCAPG (IP) [PMID 17268547]; GSTK1 (Y2H) [PMID 17145710, 17353931]; NCAPD2 (IP) [PMID 17268547]; SMC2 (IP) [PMID 17268547]